# References for The Amphiphilic bis-Catechol Anion Transporter (AC-AT) Family (TC 1.D.50)

Berezin, S.K. and J.T. Davis. (2009). Catechols as membrane anion transporters. J. Am. Chem. Soc. 131: 2458-2459.